iDPM21RW: Model of Dolosigranulum pigrum 83VPs KB5 (BioModels MODEL2012220003): Phenylalanine, tyrosine and tryptophan biosynthesis - general
Organism: Dolosigranulum pigrum
6 reactions.

1. Phenylalanine transaminase (PHETA1), EC 2.6.1.42, 2.6.1.1, 2.6.1.57, 2.6.1.58, 2.6.1.5, 2.6.1.9
   2-Oxoglutarate + L-Phenylalanine <=> L-Glutamate + Phenylpyruvate  (cytosol)
   KEGG R00694; MetaNetX MNXR102631

2. Shikimate kinase (SHKK), EC 2.7.1.71
   ATP + Shikimate => ADP + H+ + Shikimate 5-phosphate  (cytosol)
   Rhea 13124, 13123; KEGG R02412; MetaNetX MNXR104379

3. 3-phosphoshikimate 1-carboxyvinyltransferase (PSCVT), EC 2.5.1.19
   Phosphoenolpyruvate + Shikimate 5-phosphate <=> 5-O-(1-Carboxyvinyl)-3-phosphoshikimate + Phosphate  (cytosol)
   Rhea 21257, 21256; KEGG R03460; MetaNetX MNXR103226

4. Chorismate synthase (CHORS), EC 4.2.3.5
   5-O-(1-Carboxyvinyl)-3-phosphoshikimate => Chorismate + Phosphate  (cytosol)
   Rhea 21021, 21022; KEGG R01714; MetaNetX MNXR96709

5. Chorismate mutase (CHORM), EC 5.4.99.5
   Chorismate => Prephenate  (cytosol)
   Rhea 13900, 13899; KEGG R01715; MetaNetX MNXR96708

6. Prephenate dehydratase (PPNDH), EC 4.2.1.51, 4.2.1.91
   H+ + Prephenate => CO2 + H2O + Phenylpyruvate  (cytosol)
   KEGG R01373; MetaNetX MNXR103123